VHL-HIF-BNIP3 signaling pathway
Expression and epigenetic regulatory mechanism of BNIP3 in clear cell renal cell carcinoma. Yanxiang Shao, et al. Int J Oncol. 2019 Jan;54(1):348-360. PMC6254932, F6

Mechanistic aspects of the VHL-HIF-BNIP3 signaling pathway. Step A: The binding of HIF-α to VHL and to the E3 ligase complex causes HIF-α to be ubiquitinated and marked for degradation by the cell’s proteasomal complex. Step B: In a hypoxic environment, HIF-α cannot bind the VHL protein, and consequently cannot be degraded. Step C: Aberrant functioning of VHL also leads to an accumulation of HIFα. Step D: HIF-α levels rise in the cell, allowing the protein to bind with HIFβ. The HIF-α/β heterocomplex may be translocated to the nucleus and bind to specific HREs. Step E: HREs activates downstream genes, including VEGF, PDGF, TGFα, and several others, which have important roles in tumor growth and progression. BNIP3 can also be activated by HREs. Step F: Structure of the BNIP3 protein: NH2, N-terminal domain; BH3, Bcl-2 homology domain 3; CD, conserved domain; TM, transmembrane domain; CT, COOH-terminal domain; Step G: BNIP3 can induce mitochondrial autophagy in response to environmental changes to promote cell survival. Step H: Under seriously detrimental environmental conditions, excessive mitochondrial autophagy is induced, leading to apoptosis. Step K: BNIP3-induced cell death is also activated under conditions of extreme hypoxia, acidosis and NO. Ub, ubiquitin; HRE, hypoxia-response element; VHL, Hippel-Lindau; HIF-1(α/β), hypoxia-inducible factor-1(α/β); VEGF, vascular endothelial growth factor; PDGF, platelet-derived growth factor; TGFα, transforming growth factor α.

Candidate Homo sapiens genes, from OCR of the figure and alias matching: VHL, BNIP3, TGFA, EGF
